ELOF1: innate immunity interactions
Curated in InnateDB. Organism: Homo sapiens.

- ELOF1 interacts with EGR1 (physical association; ELOF1 dna). chromatin immunoprecipitation assay, prostate cancer cell line, PMID 19032775
- ELOF1 interacts with TLR9 (physical association). electrophoretic mobility shift assay, PMID 15294971